Reaction: UDP-D-glucose + N-Acetyl-D-glucosaminyldiphosphoundecaprenol <=> UDP + beta-D-Glucosyl-1,4-N-acetyl-D-glucosaminyldiphosphoundecaprenol
KEGG reaction R06062

[Equation]
UDP-D-glucose + N-Acetyl-D-glucosaminyldiphosphoundecaprenol <=> UDP + beta-D-Glucosyl-1,4-N-acetyl-D-glucosaminyldiphosphoundecaprenol

[Compounds]
- N-Acetyl-D-glucosaminyldiphosphoundecaprenol (C01289, C63H105NO12P2)

[Enzymes]
- N-acetylglucosaminyldiphosphoundecaprenol glucosyltransferase (EC 2.4.1.188)

[Comment]
- Same as: R06047
